Organism: Homo sapiens
Source: Surfaceome, subclasses

Members (6):
SLC17A1, SLC17A5, SLC17A6, SLC17A7, SLC17A8, SLC17A9

Category: MFS;SLC;SLC17